Curated chemical-gene interactions, Comparative Toxicogenomics Database (part 3 of 3)
Organism: Rattus norvegicus

- the compound inhibits the reaction [bisphenol A results in decreased glutathione peroxidase activity], in Testis (PMID 22623521)
- the compound inhibits the reaction [Carbimazole results in decreased glutathione peroxidase activity], in Epididymis (PMID 38342389)
- the compound inhibits the reaction [methylmercuric chloride results in decreased glutathione peroxidase activity], in Cerebral Cortex (PMID 27298056, 32061141)
- [the compound co-treated with Valproic Acid] results in decreased glutathione transferase activity, in Brain (PMID 32662911)
- the compound inhibits the reaction [methylmercuric chloride results in decreased glutathione transferase activity], in Cerebral Cortex (PMID 32061141)
- the compound inhibits the reaction [Streptozocin results in decreased glutathione transferase activity], in Kidney (PMID 38602238)
- the compound inhibits the reaction [[Carbimazole affects hydrogen peroxide metabolic process] which results in increased abundance of Hydrogen Peroxide], in Epididymis (PMID 38342389)
- the compound inhibits the reaction [Dietary Fats affects insulin metabolic process], in Serum (PMID 22464149)
- the compound inhibits the reaction [High Fructose Corn Syrup results in increased lactate dehydrogenase activity], in Heart (PMID 25825413)
- the compound inhibits the reaction [Diazinon results in decreased laminin complex], in Kidney Tubules, Proximal (PMID 32911022)
- the compound inhibits the reaction [Diazinon results in decreased laminin complex], in Kidney Tubules, Distal (PMID 32911022)
- the compound inhibits the reaction [High Fructose Corn Syrup results in increased leukocyte migration involved in inflammatory response], in Heart (PMID 25825413)
- the compound inhibits the reaction [High Fructose Corn Syrup results in increased leukocyte migration involved in inflammatory response], in Aorta, Tunica Media (PMID 25825413)
- the compound inhibits the reaction [Paraquat results in increased leukocyte migration involved in inflammatory response], in Lung (PMID 25215149)
- the compound affects the reaction [[Paraquat affects lipid catabolic process] which affects the abundance of Malondialdehyde], in Lung (PMID 25215149)
- the compound inhibits the reaction [bisphenol A results in increased lipid catabolic process], in Testis (PMID 22623521)
- the compound inhibits the reaction [[Carbon Tetrachloride affects lipid catabolic process] which results in increased abundance of Lipid Peroxides], in Liver (PMID 29233029)
- the compound inhibits the reaction [Ivermectin results in increased lipid catabolic process], in Testis (PMID 28880400)
- the compound inhibits the reaction [[Valproic Acid affects lipid catabolic process] which results in increased abundance of Malondialdehyde], in Brain (PMID 32662911)
- the compound results in decreased lipid localization, in Liver (PMID 22327056)
- [acetovanillone results in increased susceptibility to the compound] inhibits the reaction [Mitogens results in increased lipid oxidation], in Liver (PMID 29760339)
- [acetovanillone results in increased susceptibility to the compound] inhibits the reaction [[Mitogens results in increased lipid oxidation] which results in increased abundance of Malondialdehyde], in Liver (PMID 29760339)
- the compound inhibits the reaction [Acetic Acid results in increased lipid oxidation], in Colon (PMID 26276312)
- the compound inhibits the reaction [[Acetic Acid results in increased lipid oxidation] which results in increased abundance of Malondialdehyde], in Colon (PMID 26276312)
- the compound inhibits the reaction [aroclor 1260 results in increased lipid oxidation], in Testis (PMID 27581792)
- the compound inhibits the reaction [[aroclor 1260 results in increased lipid oxidation] which results in increased abundance of Malondialdehyde], in Testis (PMID 27581792)
- the compound inhibits the reaction [[Carbimazole results in increased lipid oxidation] which results in increased abundance of Malondialdehyde], in Epididymis (PMID 38342389)
- the compound inhibits the reaction [sodium arsenite results in increased lipid oxidation], in Testis (PMID 29214690)
- the compound inhibits the reaction [sodium arsenite results in increased lipid oxidation], in Epididymis (PMID 29214690)
- the compound inhibits the reaction [[sodium arsenite results in increased lipid oxidation] which results in increased abundance of Malondialdehyde], in Testis (PMID 29214690)
- the compound inhibits the reaction [[sodium arsenite results in increased lipid oxidation] which results in increased abundance of Malondialdehyde], in Epididymis (PMID 29214690)
- the compound inhibits the reaction [[Streptozocin results in increased lipid oxidation] which results in increased abundance of Malondialdehyde], in Kidney (PMID 38602238)
- the compound promotes the reaction [acetovanillone inhibits the reaction [Mitogens results in increased lipid oxidation]], in Liver (PMID 29760339)
- the compound promotes the reaction [acetovanillone inhibits the reaction [[Mitogens results in increased lipid oxidation] which results in increased abundance of Malondialdehyde]], in Liver (PMID 29760339)
- [Isoproterenol affects lipoate metabolic process] which results in decreased abundance of the compound, in Heart (PMID 32924446)
- [the compound co-treated with Vitamin E] results in decreased membrane lipid catabolic process, in Serum (PMID 14512146)
- the compound inhibits the reaction [Pilocarpine results in increased membrane lipid catabolic process], in Hippocampus (PMID 19368863)
- the compound inhibits the reaction [Pilocarpine results in increased membrane lipid catabolic process], in Brain (PMID 19715735)
- the compound affects mitochondrial DNA repair, in Liver (PMID 22327056)
- the compound inhibits the reaction [Cisplatin results in decreased mitochondrion morphogenesis], in Embryo, Mammalian, Ganglia, Spinal, Neurons, Cells, Cultured, Mitochondria (PMID 18809400)
- the compound inhibits the reaction [Paclitaxel results in decreased mitochondrion morphogenesis], in Embryo, Mammalian, Ganglia, Spinal, Neurons, Cells, Cultured, Mitochondria (PMID 18809400)
- the compound inhibits the reaction [methylmercuric chloride results in decreased mitochondrion organization], in Cerebral Cortex, Neurons (PMID 27298056)
- the compound inhibits the reaction [bisphenol A results in decreased monoamine oxidase activity], in Testis (PMID 22623521)
- the compound inhibits the reaction [[Carbimazole affects N-acetylneuraminate metabolic process] which results in decreased abundance of N-Acetylneuraminic Acid], in Epididymis (PMID 38342389)
- the compound inhibits the reaction [bisphenol A results in decreased NADH dehydrogenase (ubiquinone) activity], in Testis (PMID 22623521)
- the compound affects negative regulation of ATP biosynthetic process, in Liver, Mitochondria (PMID 22464149)
- the compound affects negative regulation of ATP citrate synthase activity, in Liver, Mitochondria (PMID 22464149)
- the compound inhibits the reaction [Cadmium results in increased negative regulation of gap junction assembly], in Hepatocytes, Cell Line (PMID 26165643)
- the compound affects negative regulation of hydrogen peroxide biosynthetic process, in Liver (PMID 22327056)
- the compound inhibits the reaction [cadmium acetate results in increased negative regulation of mitochondrion organization], in Cerebral Cortex (PMID 30605698)
- the compound inhibits the reaction [sodium arsenite results in increased negative regulation of steroid hormone biosynthetic process], in Testis (PMID 29214690)
- [acetovanillone results in increased susceptibility to the compound] inhibits the reaction [Mitogens results in increased negative regulation of superoxide dismutase activity], in Liver (PMID 29760339)
- the compound inhibits the reaction [sodium arsenite results in increased negative regulation of superoxide dismutase activity], in Testis (PMID 29214690)
- the compound inhibits the reaction [sodium arsenite results in increased negative regulation of superoxide dismutase activity], in Epididymis (PMID 29214690)
- the compound promotes the reaction [acetovanillone inhibits the reaction [Mitogens results in increased negative regulation of superoxide dismutase activity]], in Liver (PMID 29760339)
- the compound results in increased negative regulation of superoxide dismutase activity, in Liver (PMID 29760339)
- the compound inhibits the reaction [sodium arsenite results in increased negative regulation of testosterone secretion], in Serum (PMID 29214690)
- the compound inhibits the reaction [[Carbon Tetrachloride affects nitric oxide metabolic process] which results in increased abundance of Nitric Oxide], in Liver (PMID 29233029)
- the compound inhibits the reaction [[Valproic Acid affects nitric oxide metabolic process] which results in increased abundance of Nitric Oxide], in Brain (PMID 32662911)
- the compound inhibits the reaction [methylmercuric chloride results in decreased nuclear membrane organization], in Cerebral Cortex, Neurons (PMID 27298056)
- the compound inhibits the reaction [Cadmium results in decreased nucleus organization], in Hepatocytes, Cell Line (PMID 26165643)
- the compound inhibits the reaction [amyloid beta-protein (25-35) results in increased positive regulation of apoptotic process], in PC12 Cells (PMID 34133789)
- the compound inhibits the reaction [Glucose results in increased positive regulation of apoptotic process], in Schwann Cells (PMID 37944786)
- the compound inhibits the reaction [Tetrachlorodibenzodioxin results in decreased positive regulation of ATP biosynthetic process], in Fetus, Brain (PMID 28070105)
- the compound inhibits the reaction [[Tetrachlorodibenzodioxin results in decreased positive regulation of ATP biosynthetic process] which results in decreased abundance of Adenosine Triphosphate], in Fetus, Brain (PMID 28070105)
- the compound inhibits the reaction [Cadmium results in increased positive regulation of cell death], in Hepatocytes, Cell Line (PMID 26165643)
- the compound inhibits the reaction [amyloid beta-protein (25-35) results in decreased positive regulation of cell population proliferation], in PC12 Cells (PMID 34133789)
- acetovanillone promotes the reaction [the compound inhibits the reaction [Mitogens results in increased positive regulation of cellular extravasation]], in Liver, Leukocytes (PMID 29760339)
- Cyclosporine inhibits the reaction [the compound inhibits the reaction [Acetic Acid results in increased positive regulation of cellular extravasation]], in Colon, Intestinal Mucosa, Leukocytes (PMID 26276312)
- the compound inhibits the reaction [Acetic Acid results in increased positive regulation of cellular extravasation], in Colon, Intestinal Mucosa, Leukocytes (PMID 26276312)
- the compound inhibits the reaction [Mitogens results in increased positive regulation of cellular extravasation], in Liver, Leukocytes (PMID 29760339)
- the compound promotes the reaction [acetovanillone inhibits the reaction [Mitogens results in increased positive regulation of cellular extravasation]], in Liver, Leukocytes (PMID 29760339)
- Cyclosporine inhibits the reaction [the compound inhibits the reaction [Acetic Acid results in increased positive regulation of collagen fibril organization]], in Colon (PMID 26276312)
- the compound inhibits the reaction [Acetic Acid results in increased positive regulation of collagen fibril organization], in Colon (PMID 26276312)
- the compound inhibits the reaction [Cadmium results in increased positive regulation of cytosolic calcium ion concentration], in Hepatocytes, Cell Line (PMID 26165643)
- the compound inhibits the reaction [cadmium acetate results in increased positive regulation of endoplasmic reticulum stress-induced eIF2 alpha dephosphorylation], in Cerebral Cortex, Neurons, Cells, Cultured (PMID 30605698)
- the compound inhibits the reaction [cadmium acetate results in increased positive regulation of endoplasmic reticulum stress-induced eIF2 alpha dephosphorylation], in Cerebral Cortex (PMID 30605698)
- the compound inhibits the reaction [cadmium acetate results in increased positive regulation of endoplasmic reticulum stress-induced intrinsic apoptotic signaling pathway], in Cerebral Cortex, Neurons, Cells, Cultured (PMID 30605698)
- the compound inhibits the reaction [cadmium acetate results in increased positive regulation of endoplasmic reticulum stress-induced intrinsic apoptotic signaling pathway], in Cerebral Cortex (PMID 30605698)
- acetovanillone promotes the reaction [the compound inhibits the reaction [Mitogens results in increased positive regulation of fibroblast proliferation]], in Liver, Fibroblasts (PMID 29760339)
- the compound inhibits the reaction [Mitogens results in increased positive regulation of fibroblast proliferation], in Liver, Fibroblasts (PMID 29760339)
- the compound promotes the reaction [acetovanillone inhibits the reaction [Mitogens results in increased positive regulation of fibroblast proliferation]], in Liver, Fibroblasts (PMID 29760339)
- the compound inhibits the reaction [sodium arsenite results in decreased positive regulation of flagellated sperm motility], in Epididymis (PMID 29214690)
- the compound inhibits the reaction [aroclor 1260 results in decreased positive regulation of glutathione peroxidase activity], in Testis (PMID 27581792)
- the compound inhibits the reaction [aroclor 1260 results in increased positive regulation of hydrogen peroxide biosynthetic process], in Testis (PMID 27581792)
- acetovanillone promotes the reaction [the compound inhibits the reaction [Mitogens results in increased positive regulation of macrophage chemotaxis]], in Liver, Kupffer Cells (PMID 29760339)
- the compound inhibits the reaction [Mitogens results in increased positive regulation of macrophage chemotaxis], in Liver, Kupffer Cells (PMID 29760339)
- the compound promotes the reaction [acetovanillone inhibits the reaction [Mitogens results in increased positive regulation of macrophage chemotaxis]], in Liver, Kupffer Cells (PMID 29760339)
- the compound inhibits the reaction [Glucose results in increased positive regulation of mitochondrial depolarization], in Schwann Cells (PMID 37944786)
- the compound inhibits the reaction [cadmium acetate results in increased positive regulation of neuron apoptotic process], in Cerebral Cortex, Neurons, Cells, Cultured (PMID 30605698)
- the compound inhibits the reaction [Cisplatin results in increased positive regulation of neuron apoptotic process], in Embryo, Mammalian, Ganglia, Spinal, Neurons, Cells, Cultured (PMID 18809400)
- the compound inhibits the reaction [Paclitaxel results in increased positive regulation of neuron apoptotic process], in Embryo, Mammalian, Ganglia, Spinal, Neurons, Cells, Cultured (PMID 18809400)
- [Cyclosporine co-treated with the compound co-treated with Acetic Acid] results in increased positive regulation of nitric oxide biosynthetic process, in Serum (PMID 26276312)
- the compound inhibits the reaction [sodium arsenite results in decreased positive regulation of organ growth], in Testis (PMID 29214690)
- the compound inhibits the reaction [sodium arsenite results in decreased positive regulation of organ growth], in Epididymis (PMID 29214690)
- the compound inhibits the reaction [sodium arsenite results in decreased positive regulation of organ growth], in Seminal Vesicles (PMID 29214690)
- the compound inhibits the reaction [sodium arsenite results in decreased positive regulation of organ growth], in Prostate (PMID 29214690)
- the compound inhibits the reaction [sodium arsenite results in decreased positive regulation of organ growth], in Vas Deferens (PMID 29214690)
- the compound inhibits the reaction [Tetrachlorodibenzodioxin promotes the reaction [Adenosine Monophosphate results in increased positive regulation of protein serine/threonine kinase activity]], in Fetus, Brain (PMID 28070105)
- the compound inhibits the reaction [amyloid beta-protein (25-35) results in increased positive regulation of reactive oxygen species biosynthetic process], in PC12 Cells (PMID 34133789)
- the compound inhibits the reaction [Glucose results in increased positive regulation of reactive oxygen species biosynthetic process], in Schwann Cells (PMID 37944786)
- the compound inhibits the reaction [[Glucose results in increased positive regulation of reactive oxygen species biosynthetic process] which results in increased abundance of Malondialdehyde], in Schwann Cells (PMID 37944786)
- the compound inhibits the reaction [cadmium acetate results in increased positive regulation of response to endoplasmic reticulum stress], in Cerebral Cortex, Neurons, Cells, Cultured (PMID 30605698)
- the compound inhibits the reaction [cadmium acetate results in increased positive regulation of response to endoplasmic reticulum stress], in Cerebral Cortex (PMID 30605698)
- the compound affects positive regulation of superoxide dismutase activity, in Liver (PMID 22327056)
- the compound inhibits the reaction [Acetic Acid results in decreased positive regulation of superoxide dismutase activity], in Colon (PMID 26276312)
- the compound inhibits the reaction [aroclor 1260 results in decreased positive regulation of superoxide dismutase activity], in Testis (PMID 27581792)
- the compound inhibits the reaction [aroclor 1260 results in decreased positive regulation of testosterone secretion], in Testis (PMID 27581792)
- the compound inhibits the reaction [sodium arsenite results in increased protein oxidation], in Testis (PMID 29214690)
- the compound inhibits the reaction [sodium arsenite results in increased protein oxidation], in Epididymis (PMID 29214690)
- the compound inhibits the reaction [Valproic Acid results in increased protein oxidation], in Brain (PMID 32662911)
- the compound inhibits the reaction [methylmercuric chloride results in decreased P-type calcium transporter activity], in Cerebral Cortex (PMID 27298056)
- the compound inhibits the reaction [methylmercuric chloride results in decreased P-type sodium:potassium-exchanging transporter activity], in Cerebral Cortex (PMID 27298056)
- the compound inhibits the reaction [Valproic Acid results in decreased P-type sodium:potassium-exchanging transporter activity], in Brain (PMID 32662911)
- the compound results in decreased P-type sodium:potassium-exchanging transporter activity, in Brain (PMID 32662911)
- the compound inhibits the reaction [methylmercuric chloride results in increased reactive oxygen species biosynthetic process], in Cerebral Cortex (PMID 27298056)
- the compound inhibits the reaction [Ammonia results in increased reactive oxygen species metabolic process], in Cerebellum, Neurons, Cells, Cultured (PMID 26003724)
- the compound inhibits the reaction [[methylmercuric chloride affects reactive oxygen species metabolic process] which results in increased abundance of Reactive Oxygen Species], in Cerebral Cortex (PMID 32061141)
- zinc protoporphyrin inhibits the reaction [the compound inhibits the reaction [Ammonia results in increased reactive oxygen species metabolic process]], in Cerebellum, Neurons, Cells, Cultured (PMID 26003724)
- the compound inhibits the reaction [Dietary Fats results in decreased regulation of cellular component biogenesis], in Liver, Mitochondria (PMID 22464149)
- the compound affects regulation of fatty acid beta-oxidation, in Liver, Mitochondria (PMID 22464149)
- the compound affects regulation of lipid biosynthetic process, in Liver (PMID 22464149)
- the compound inhibits the reaction [Cisplatin affects regulation of mitochondrial membrane potential], in Embryo, Mammalian, Ganglia, Spinal, Neurons, Cells, Cultured, Mitochondria, Mitochondrial Membranes (PMID 18809400)
- the compound inhibits the reaction [Paclitaxel affects regulation of mitochondrial membrane potential], in Embryo, Mammalian, Ganglia, Spinal, Neurons, Cells, Cultured, Mitochondria, Mitochondrial Membranes (PMID 18809400)
- the compound affects response to oxidative stress (PMID 17639719)
- the compound inhibits the reaction [Dietary Fats affects response to oxidative stress], in Liver (PMID 22327056)
- the compound inhibits the reaction [Pilocarpine results in increased response to oxidative stress], in Hippocampus (PMID 19368863)
- the compound inhibits the reaction [Pilocarpine results in increased response to oxidative stress], in Brain (PMID 19715735)
- the compound inhibits the reaction [Reserpine results in increased response to oxidative stress], in Corpus Striatum (PMID 17478054)
- the compound results in decreased response to oxidative stress, in Brain (PMID 20226470)
- the compound inhibits the reaction [aroclor 1260 results in decreased spermatogenesis], in Testis (PMID 27581792)
- the compound inhibits the reaction [Carbimazole results in decreased sperm motility], in Epididymis, Spermatozoa (PMID 38342389)
- the compound inhibits the reaction [Ivermectin results in decreased sperm motility], in Epididymis (PMID 28880400)
- the compound inhibits the reaction [[Glyphosate co-treated with Zineb] results in decreased steroid biosynthetic process], in Testis (PMID 23465731)
- the compound inhibits the reaction [bisphenol A results in decreased succinate dehydrogenase (ubiquinone) activity], in Testis (PMID 22623521)
- the compound inhibits the reaction [Carbimazole results in increased superoxide anion generation], in Epididymis (PMID 38342389)
- the compound inhibits the reaction [Sodium Chloride, Dietary results in increased superoxide anion generation], in Kidney (PMID 26518973)
- the compound affects the reaction [Paraquat affects superoxide dismutase activity], in Lung (PMID 25215149)
- the compound inhibits the reaction [bisphenol A results in decreased superoxide dismutase activity], in Testis (PMID 22623521)
- the compound inhibits the reaction [Carbimazole results in decreased superoxide dismutase activity], in Epididymis (PMID 38342389)
- the compound inhibits the reaction [methylmercuric chloride results in decreased superoxide dismutase activity], in Cerebral Cortex (PMID 27298056)
- the compound inhibits the reaction [sodium arsenite results in decreased superoxide dismutase activity], in Hippocampus (PMID 21158692)
- the compound inhibits the reaction [Streptozocin results in decreased superoxide dismutase activity], in Kidney (PMID 38602238)
- the compound inhibits the reaction [Ivermectin results in decreased testosterone biosynthetic process], in Serum (PMID 28880400)
- the compound inhibits the reaction [Dietary Fats affects tricarboxylic acid cycle], in Liver, Mitochondria (PMID 22464149)
- the compound inhibits the reaction [Mitogens results in decreased triglyceride homeostasis], in Liver (PMID 29760339)
- the compound inhibits the reaction [[Mitogens results in decreased triglyceride homeostasis] which results in increased abundance of Triglycerides], in Liver (PMID 29760339)
- the compound inhibits the reaction [[Diazinon affects urea metabolic process] which results in increased abundance of Urea], in Serum (PMID 32911022)
- [Cyclosporine co-treated with the compound] promotes the reaction [Acetic Acid results in increased vasodilation], in Serum (PMID 26276312)

Compound: Thioctic Acid (MeSH D008063)
